TENT5B (Homo sapiens): relations recorded in Comparative Toxicogenomics Database
Gene-to-gene relations here were derived automatically, often by joining two papers through a shared chemical. They need not mean that one gene acts on the other.

TENT5B has its expression controlled by INS [PMID 28628672]; NOG [PMID 27188386]; TGFB1 [PMID 30165855].
TENT5B is affected by 17beta-estradiol [PMID 30165855, 31614463]; 3,4-dichloroaniline [PMID 24172598]; 3-isobutyl-1-methyl-7H-xanthine [PMID 28628672]; 4,4'-sulfonyldiphenol [PMID 31601247]; CGP 52608 [PMID 28238834]; Copper [PMID 20971185, 24690739]; Delta(9)-tetrahydrocannabinol [PMID 29691375]; Lactic Acid [PMID 30851411]; Licochalcone B [PMID 33647349]; N(alpha)-methyl-L-tryptophan [PMID 31054353]; aristolochic acid A [PMID 33212167]; benzo[a]pyrene [PMID 21569818, 22316170]; benzo[a]pyrene diol epoxide I [PMID 19150397]; bis(2-chloroethyl) sulfide [PMID 25102026]; bisphenol A [PMID 28628672]; butanal [PMID 26079696]; calcitriol [PMID 26485663]; cisplatin [PMID 27392435]; copper(II) sulfate [PMID 19549813]; cyclosporin A [PMID 25562108]; cylindrospermopsin [PMID 24921660]; dexamethasone [PMID 28628672]; disulfiram [PMID 24690739]; diuron [PMID 24172598]; dorsomorphin [PMID 27188386].
TENT5B is affected by entinostat [PMID 26272509, 27188386]; formaldehyde [PMID 17938736]; fulvestrant [PMID 31601247]; indometacin [PMID 28628672]; isobutanol [PMID 29432896]; leflunomide [PMID 28988120]; nickel atom [PMID 25583101]; niclosamide [PMID 36318118]; panobinostat [PMID 26272509, 27188386]; pentanal [PMID 26079696]; quercetin [PMID 21632981]; silicon dioxide [PMID 25895662]; sulforaphane [PMID 31838189]; sunitinib [PMID 31533062]; trichostatin A [PMID 24935251, 26272509, 27188386]; urethane [PMID 28818685]; valproic acid [PMID 24383497]; zoledronic acid [PMID 24714768].
TENT5B is in a complex with RORA.